Organism: Homo sapiens
Source: HPMR, subsubclass

Members (4):
GPR141, GPR82, MCHR1, MCHR2

Category: Melanin Concentrating Hormone Receptors